Pathway figure: Farnesoid X receptor (FXR) regulation of hepatic glucose and lipid metabolism in liver, adipocytes, and intestine
Paper: Bile Acid Metabolism and Signaling. John Y. L. Chiang. Compr Physiol. ;3(3):1191-1212. PMC4422175, F8
Possible Homo sapiens genes, matched automatically to the figure's text: CYP7A1, FGFR4, PCSK9, C2, FAS, PPARA, TG, LDLR, FGF19, LPL

Caption: Farnesoid X receptor (FXR) regulation of hepatic glucose and lipid metabolism in liver, adipocytes, and intestine. Glucose and insulin stimulate glycolysis to form acetyl-CoA, which is a precursor of cholesterol and fatty acids. The FXR/small heterodimer partner (SHP) pathway may inhibit steroid response element binding protein 1c (SREBP-1c), which induces all genes involved in lipogenesis, acetyl CoA carboxylase (ACC), fatty acid synthase (FAS), and stearoyl CoA desaturase (SCD). The FXR/SHP pathway also inhibits SREBP-2, which induces all genes in de novo cholesterol synthesis. FXR activates mitochondria fatty acid β-oxidation by inducing peroxisome proliferator-activated receptor α (PPARα). FXR inhibits PCSK9, which is an inhibitor of LDL receptor. Thus FXR induces LDL-R and also syndecan-1 involved in cholesterol uptake. FXR inhibits mitochondria triglyceride transport protein (MTP), which is required for assembly of VLDL particles with ApoB100. FXR also induces ApoE, which is a high affinity ligand of LDL receptor and scavenger receptor B1 (SR-B1), and a component of VLDL and chylomicron remnants, which are taken up by ApoE receptors. FXR also induces phospholipid transport protein (PLTP) involved in reverse cholesterol transport of cholesterol from peripheral tissues to liver by HDL/SR-B1 receptor-mediated mechanisms. On the other hand, FXR inhibits ApoA1, a component of HDL, and ANGPTL3, which is involved in hydrolysis of triglycerides in liver and adipocytes. FXR induces FGF19 synthesis in the intestine, which activates FGFR4 receptor in hepatocytes to activate ERK1/2 signaling to inhibit CYP7A1 and bile acid synthesis. In colon, bile acids activate TGR5 signaling to stimulate GLP-1 release. GLP-1 increases insulin sensitivity. TGR5 in brown adipocytes stimulates cAMP production, which induce deiodinase 2 (DIO2) to convert T4 to T3, which stimulates mitochondrial energy metabolism via activation of PGC-1α.
